CHORDC1: pathway-derived functional interactions
Reactome functional interaction network. Organism: Homo sapiens.

- CHORDC1 is acted on by [expression control] HSF1.